BotRMT2, C-methyltransferase (MITE MITE0000046; uniprot K4MJZ5, genpept AFV25484.1)

Organism: Streptomyces sp. BC16019
Cluster: bottromycin A2 (MIBiG BGC0000469)
Cofactors: SAM, FeS

Reaction 1: methylation. Bottromycin-precursor acting rSAM methyltransferase from Streptomyces sp BC16019;C-methylation of both Val4 and Val5 of bottromycin A2
  CSCC[C@H](NC(=O)[C@H](CS)NC(=O)[C@H](CC(=O)O)NC(=O)[C@H](Cc1ccccc1)NC(=O)[C@@H](NC(=O)[C@@H](NC(=O)[C@@H](NC(=O)[C@@H]1CCCN1C(=O)CN)C(C)C)C(C)C)C(C)C)C(=O)O => CSCC[C@H](NC(=O)[C@H](CS)NC(=O)[C@H](CC(=O)O)NC(=O)[C@H](Cc1ccccc1)NC(=O)[C@@H](NC(=O)[C@@H](NC(=O)[C@@H](NC(=O)[C@@H]1CCCN1C(=O)CN)C(C)C)C(C)(C)C)C(C)(C)C)C(=O)O (Bottromycin A2-precursor peptide with cleaved N-terminal Met, first 10 AAs.) [intermediate]
  reaction SMARTS: [#6:1]-[#16:2]-[#6:3]-[#6:4]/[#6@@:5](-[#6:64]=[#8:65])-[#7:6]-[#6:7](\[#6@@:9](-[#7:12]-[#6:13](/[#6@@:15](-[#7:20]-[#6:21](/[#6@@:23](-[#7:31]-[#6:32](/[#6@:34](-[#6:61](-[#6:63])-[#6:62])-[#7:35]-[#6:36](\[#6@:38](-[#6:58](-[#6:60])-[#6:59])-[#7:39]-[#6:40](/[#6@:42](-[#6:55](-[#6:57])-[#6:56])-[#7:43]-[#6:44](/[#6@:46]1-[#7:50](-[#6:51](-[#6:53]-[#7:54])=[#8:52])-[#6:49]-[#6:48]-[#6:47]-1)=[#8:45])=[#8:41])=[#8:37])=[#8:33])-[#6:24]-[#6:25]1:[#6:30]:[#6:29]:[#6:28]:[#6:27]:[#6:26]:1)=[#8:22])-[#6:16]-[#6:17](-[#8:19])=[#8:18])=[#8:14])-[#6:10]-[#16:11])=[#8:8]>>[#6:1]-[#16:2]-[#6:3]-[#6:4]\[#6@@:5](-[#6:64]=[#8:65])-[#7:6]-[#6:7](=[#8:8])/[#6@:9](-[#6:10]-[#16:11])-[#7:12]-[#6:13](=[#8:14])\[#6@:15](-[#6:16]-[#6:17](=[#8:18])-[#8:19])-[#7:20]-[#6:21](=[#8:22])\[#6@:23](-[#6:24]-[#6:25]1:[#6:30]:[#6:29]:[#6:28]:[#6:27]:[#6:26]:1)-[#7:31]-[#6:32](=[#8:33])/[#6@@:34](-[#7:35]-[#6:36](=[#8:37])/[#6@@:38](-[#7:39]-[#6:40](=[#8:41])\[#6@@:42](-[#7:43]-[#6:44](=[#8:45])/[#6@@:46]1-[#6:47]-[#6:48]-[#6:49]-[#7:50]-1-[#6:51](=[#8:52])-[#6:53]-[#7:54])-[#6:55](-[#6:56])-[#6:57])-[#6:58](-[#6])(-[#6:59])-[#6:60])-[#6:61](-[#6])(-[#6:63])-[#6:62]
  evidence: Knock-out studies; doi:10.1039/d0np00097c

References: doi:10.1039/C2SC21190D, doi:10.1039/d0np00097c, doi:10.1016/j.chembiol.2012.08.013